Candidate Homo sapiens genes, from OCR of the figure and alias matching: RNF146, PARG, ATM, JUN, FOS, CCL2, CCL5
Candidate Mus musculus genes, from OCR of the figure and alias matching: Rnf146, Parg, Atm, Jun, oh, Fos, Ccl2, Ccl5

Caption: Mechanisms responsible for the cytoprotective and antiinflammatory effects of PARP inhibitors in nononcological diseases. (A) PARP activation and consequent NAD+ depletion (the “Berger Hypothesis”). These processes can lead to a cellular energetic deficit and cell dysfunction; inhibition of PARP prevents these processes and exerts cytoprotective effects (inhibition of cell necrosis). (B) Role of PARP activation and free PAR polymers in inducing mitochondrial release of AIF (apoptosis-inducing factor), which, in turn induces cell death (parthanatos). Inhibition of PARP suppresses these processes and inhibits parthanatos. (C) The role of PARP in liberating free PAR polymers, which, on their own, exert cytotoxic effects; inhibition of PARP prevents free PAR polymer formation and suppresses cell death. (D) PARylation contributes to activation of the proteasome through an interaction with RNF146; PARP inhibitors suppress these processes. (E) Role of PARP in contributing to proinflammatory signal transduction via enhancing JNK-mediated (left sequence) and NF-κB–mediated (right sequence) activation of multiple genes and gene products. By inhibiting PARP, these processes are attenuated and inflammatory signaling can be attenuated. (F) PARP regulates the activation of the cytoprotective Akt pathway. Under normal conditions, PARylation anchors the ATM–NEMO complexes, which are retained in the nucleus. However, after PARP inhibition, the ATM–NEMO complex translocates to the cytoplasm, where Akt and mTOR are recruited to form the ATM–NEMO–Akt–mTOR cytoprotective signalosome, which, in turn, activates various mitochondrial protective and cell-survival pathways. Adapted by permission from Reference . ARH3 = ADP-ribosylhydrolase 3; ATM = ataxia telangiectasia mutated; NEMO = NF-κB essential modulator; P = phosphate group; PAAN = PARP-1–dependent AIF-associated nuclease; Ub = ubiquitin group; UPS = ubiquitin-proteasome system.
Paper: Poly(ADP-Ribose) Polymerase Inhibition in Acute Lung Injury. A Reemerging Concept. Csaba Szabo, et al. Am J Respir Cell Mol Biol. 2020 Nov;63(5):571-590. PMC7605157, F2
Pathway figure: Mechanisms responsible for the cytoprotective and antiinflammatory effects of PARP inhibitors in nononcological diseases
